Relations of Homo sapiens CTPS2 in PhosphoSitePlus, through Pathway Commons

CTPS2 has its phosphorylation controlled by CSNK1A1 [PMID 18669648, 19413330, 19415658, 19651622, 20068231, 20071362 and 23 more].